Reaction: (R)-4-phosphopantoate:beta-alanine ligase (AMP-forming)
KEGG reaction R09379

## Equation
ATP + (R)-4-Phosphopantoate + beta-Alanine <=> AMP + Diphosphate + D-4'-Phosphopantothenate

## Compounds
* ATP (C00002, C10H16N5O13P3)
* Diphosphate (C00013, H4P2O7)
* AMP (C00020, C10H14N5O7P)
* beta-Alanine (C00099, C3H7NO2)
* D-4'-Phosphopantothenate (C03492, C9H18NO8P)
* (R)-4-Phosphopantoate (C18911, C6H13O7P)

## Substrate-product pairs
* beta-Alanine / D-4'-Phosphopantothenate (RC00096)
* D-4'-Phosphopantothenate / (R)-4-Phosphopantoate (RC00141)

## Pathways
* beta-Alanine metabolism (map00410)
* Pantothenate and CoA biosynthesis (map00770)
* Metabolic pathways (map01100)
* Biosynthesis of cofactors (map01240)

## Modules
* Coenzyme A biosynthesis, archaea, 2-oxoisovalerate => 4-phosphopantoate => CoA (M00914)

## Enzymes
* 4-phosphopantoate---beta-alanine ligase (EC 6.3.2.36)

## Orthologs
* 4-phosphopantoate---beta-alanine ligase (pps, K09722)

## Cross-references
* RHEA: 27933
